Acyl-CoA-binding domain-containing protein 4 (gene ACBD4, UniProt Q8NC06, HMDBP11374, locus 17q21.31)

Organism: Homo sapiens
General function: Involved in acyl-CoA binding
Domains: ACBP (PF00887)

Associated metabolites
Palmityl-CoA; Heptadecanoyl CoA; Stearoyl-CoA; Eicosanoyl-CoA; Acetyl-CoA; Propionyl-CoA; Butyryl-CoA; Pentanoyl-CoA; Heptanoyl-CoA; Octanoyl-CoA; Nonanoyl-CoA; Decanoyl-CoA (n-C10:0CoA); Undecanoyl-CoA; Lauroyl-CoA; Tetracosanoyl-CoA; Crotonoyl-CoA; Glutaconyl-CoA; trans-2-Hexenoyl-CoA; (2E)-Octenoyl-CoA; (2E)-Decenoyl-CoA; (2E)-Tetradecenoyl-CoA; 3Z-dodecenoyl-CoA; (2E)-Dodecenoyl-CoA; Isobutyryl-CoA; 2-Methylhexanoyl-CoA; Isovaleryl-CoA; Pristanoyl-CoA; 2-Methylbutyryl-CoA; Acrylyl-CoA; (2E)-Hexadecenoyl-CoA; trans-Octadec-2-enoyl-CoA; Hexanoyl-CoA

Gene Ontology
Function: acyl-coa binding; fatty acid binding; lipid binding; binding

References
PMID 14702039, PMID 15489334, PMID 15221005